Pterocarpan biosynthesis, daidzein => medicarpin
KEGG module M00942
Class: Pathway modules > Biosynthesis of other secondary metabolites > Biosynthesis of phytochemical compounds

[Reaction steps]
1. Daidzein => Formononetin. Daidzein + S-Adenosyl-L-methionine <=> Formononetin + S-Adenosyl-L-homocysteine (R06564, EC 2.1.1.46, 2.1.1.212); catalysed by 2,7,4'-trihydroxyisoflavanone 4'-O-methyltransferase / isoflavone 4'-O-methyltransferase (HI4OMT, K13259).
2. Formononetin => 2'-Hydroxyformononetin. Formononetin + [Reduced NADPH---hemoprotein reductase] + Oxygen <=> 2'-Hydroxyformononetin + [Oxidized NADPH---hemoprotein reductase] + H2O (R06560, EC 1.14.14.89, 1.14.14.90); catalysed by isoflavone/4'-methoxyisoflavone 2'-hydroxylase (CYP81E, K13260).
3. 2'-Hydroxyformononetin => (-)-Vestitone. 2'-Hydroxyformononetin + NADPH + H+ <=> (-)-Vestitone + NADP+ (R06562, EC 1.3.1.45); catalysed by 2'-hydroxyisoflavone reductase (IFR, K05281).
4. (-)-Vestitone => 7,2'-Dihydroxy-4'-methoxy-isoflavanol. (-)-Vestitone + NADPH + H+ <=> 7,2'-Dihydroxy-4'-methoxy-isoflavanol + NADP+ (R07737, EC 1.1.1.348); catalysed by vestitone reductase (VR, K13265).
5. 7,2'-Dihydroxy-4'-methoxy-isoflavanol => Medicarpin. 7,2'-Dihydroxy-4'-methoxy-isoflavanol <=> Medicarpin + H2O (R07738, EC 4.2.1.139); catalysed by pterocarpan synthase (PTS, K25075).

[Required orthologs, block by block]
1. 2,7,4'-trihydroxyisoflavanone 4'-O-methyltransferase / isoflavone 4'-O-methyltransferase (HI4OMT, K13259)
2. isoflavone/4'-methoxyisoflavone 2'-hydroxylase (CYP81E, K13260)
3. 2'-hydroxyisoflavone reductase (IFR, K05281)
4. vestitone reductase (VR, K13265)
5. pterocarpan synthase (PTS, K25075)

[Logical definition]
K13259 K13260 K05281 K13265 K25075

[Organisms with the complete set]
  17 genomes: Plants 17
  Including Glycine max (soybean), Glycine soja (wild soybean), Phaseolus vulgaris (common bean), Vigna radiata (mung bean), Vigna angularis (adzuki bean), Vigna unguiculata (cowpea)

[Pathways]
  Isoflavonoid biosynthesis (map00943)
  Metabolic pathways (map01100)
  Biosynthesis of secondary metabolites (map01110)

[References]
  Ferrer JL et al. Structure and function of enzymes involved in the biosynthesis of phenylpropanoids. Plant Physiol Biochem 46:356-70 (2008) doi:10.1016/j.plaphy.2007.12.009
